Pathway figure: Steroidogenesis pathway involved in testosterone synthesis from cholesterol in testicular Leydig cells
Paper: The intake of an extract from seeds of Tamarindus indica L. modulates the endocrine function of adult male mice under a high fat diet. Frank Cloutier, et al. Heliyon. 2020 Jan;6(1):e03310. PMC7002859, Figure 1
Possible Homo sapiens genes, matched automatically to the figure's text: STAR, HSD17B3, HSD3B1
